Mercury
organism not stated, Comparative Toxicogenomics Database, MeSH D008628

Mercury results in decreased activity of protein:
- ALAD (PMID 15950499)
- AQP3 (PMID 19109372)
- FAS (PMID 16039944)
- SLC13A1 (PMID 9486223)
- SLC7A5 (PMID 16125134)

Mercury results in increased expression of:
- NOS2, PTGS2 (PMID 22080037)

Mercury affects the activity of protein:
- AQP4 (PMID 11311979)

Mercury results in increased activity of protein:
- MTF1 (PMID 19040355)

Interactions in context:
- ABCC1 protein affects the susceptibility to Mercury (PMID 16997801)
- ATP7B protein alternative form binds to Mercury (PMID 10830865)
- Mercury binds to and results in decreased activity of BLM protein (PMID 21440839)
- Tetradecanoylphorbol Acetate promotes the reaction [Mercury results in decreased activity of CYP1A1 protein] (PMID 18078826)
- SLC22A6 protein results in increased uptake of Mercury (PMID 16081680)
- SLC22A6 results in increased uptake of Mercury (PMID 16164645)
- Mercury binds to and results in increased degradation of TIMP1 protein (PMID 12916640)

Effects on cell and tissue processes:
- [Manganese co-treated with Mercury co-treated with Copper] results in increased glutathione binding (PMID 30537864)
- [[Mercuric Chloride results in increased abundance of Mercury] co-treated with [Copper Sulfate results in increased abundance of Copper]] results in increased glutathione binding (PMID 30537864)
